Schematic representations of the organization of the formate dehydrogenase N and nitrate reductase enzymes in the cytoplasmic membrane of Escherichia coli
A-Type Carrier Protein ErpA Is Essential for Formation of an Active Formate-Nitrate Respiratory Pathway in  Escherichia coli K-12. Constanze Pinske, et al. J Bacteriol. 2012 Jan;194(2):346-353. PMC3256641, F1

Schematic representations of the organization of the formate dehydrogenase N and nitrate reductase enzymes in the cytoplasmic membrane of Escherichia coli. Shown are the FNR-regulated structural gene operons for Fdh-N (fdnGHI) and Nar (narGHJI) and the steps required from protein synthesis via cofactor insertion ([Fe-S] cluster, selenocysteine [Se], molybdo-bis-molybdopterin guanine dinucleotide [Mo-bis-MGD]) to Tat-dependent membrane transport for Fdh-N. The membrane anchor subunits FdnI and NarI also contain heme b cofactors, the electron transfer subunits FdnH and NarH have several [FeS] clusters, and the catalytic subunits FdnG and NarG have Mo-bis MGD, [4Fe-4S] and Se (only FdnG). The reaction catalyzed by each enzyme and the connecting menaquinone (MQ)-menaquinol (MQH2)-based redox loop is shown. e−, electron.
